Organisms with evidence: Saccharomyces cerevisiae
Source: MetaCyc

Reactions in order:
1. L-leucine + 2-oxoglutarate <=> L-glutamate + 4-methyl-2-oxopentanoate (EC 2.6.1.6, 2.6.1.42)
   enzyme: L-leucine:2-oxoglutarate aminotransferase [Methanococcus aeolicus], encoded by ilvE (A6UWA0)
   enzyme: L-leucine:2-oxoglutarate aminotransferase [Saccharomyces cerevisiae], encoded by BAT1 (YHR208W)
   enzyme: L-leucine:2-oxoglutarate aminotransferase [Pseudomonas aeruginosa], encoded by ilvE (PA5013)
   enzyme: leucine aminotransferase [Escherichia coli], encoded by tyrB (b4054); cofactors: pyridoxal 5'-phosphate; inhibited by L-tyrosine, 3-methyl-2-oxobutanoate, L-leucine; located in cytosol
   enzyme: L-leucine:2-oxoglutarate aminotransferase [Arabidopsis thaliana], encoded by TAA1 (At1g70560); located in cytoplasm
   enzyme: leucine transaminase [Escherichia coli], encoded by ilvE (b3770); cofactors: pyridoxal 5'-phosphate; located in cytosol
2. 4-methyl-2-oxopentanoate + H+ => 3-methylbutanal + CO2 (EC 4.1.1.72)
   enzyme: keto-isocaproate decarboxylase [Saccharomyces cerevisiae], encoded by THI3 (YDL080C); cofactors: Mg2+, thiamine diphosphate
   enzyme: 4-methyl-2-oxopentanoate decarboxylase [Lactococcus lactis], encoded by kivD (Q684J7)
3. H+ + 3-methylbutanal + NADH <=> 3-methylbutanol + NAD+ (EC 1.1.1.1)
   enzyme: 3-methylbutanol dehydrogenase [Saccharomyces cerevisiae], encoded by ADH2 (YMR303C), ADH1 (YOL086C), ADH5 (YBR145W), ADH4 (YGL256W)
   enzyme: 3-methlbutanol dehydrogenase [Saccharomyces cerevisiae], encoded by ADH3 (YMR083W)
   enzyme: 3-methylbutanol:NAD+ oxidoreductase [Saccharomyces cerevisiae], encoded by SFA1 (YDL168W)
   enzyme: 3-methylbutanal dehydrogenase [Homo sapiens], encoded by ADH1B (P00325)

Genes (13): ilvE, BAT1, tyrB, TAA1, THI3, kivD, ADH2, ADH1, ADH3, SFA1, ADH5, ADH1B, ADH4

This is the pathway L-leucine degradation III

Identifier: PWY-5076
Synonyms: Ehrlich pathway
Pathway class: L-leucine Degradation
Expected taxonomic range: Fungi
References: PMID 1478472, 12499363, 9341119, 12902239, 15933030

Summary:
While Saccharomyces cerevisiae can utilize only a limited range of carbon sources [PMID 1478472] it can obtain its nitrogen from many different sources, including most amino acids [Large68]. The most common mechanism for retrieving the nitrogen from amino acids is transamination, using 2-oxoglutarate or other 2-oxo acids as amino acceptors. This process leaves the carbon skeleton of the amino acid intact, in the form of a 2-oxo acid. In a few cases the resulting 2-oxo acid can be directly fed into central metabolism (such as the case of L-alanine and its derived 2-keto acid, pyruvate). In most cases, though, the 2-oxo acids resulting from transamination are not intermediates of central metabolism, and are excreted from the cells after some transformation.

An important and common pathway for catabolism of amino acids by yeast is the Ehrlich pathway [Ehrlich07]. In this pathway, following transamination of an amino acid into the corresponding 2-oxo acid, the 2-oxo acid is decarboxylated to an aldehyde. Depending on the redox status of the cells [PMID 12902239], the aldehydes can then be either reduced (by alcohol dehydrogenases) to alcohols, which are called collectively "fusel alcohols", or oxidized by aldehyde dehydrogenases to organic acids (fusel acids) [PMID 15933030].

L-leucine is one of the three protein-building branched chain amino acids (BCAAs), along with L-valine and L-isoleucine.

The metabolism of BCAA in yeast is different than in other eukaryotes. While most other eukaryotes (as well as many prokaryotes) catabolize L-leucine through a succession of acyl-coA derivatives to metabolites that can enter the TCA cycle (see leucine degradation I), providing the organism with carbon as well as nitrogen, yeast are not able to use L-leucine as a carbon source, and process it through the Ehtlich pathway to 3-methylbutanol [PMID 9341119].

Initial work performed by Ehrlich and others suggested that the catabolism of L-leucine in Saccharomyces cerevisiae first involves transamination using 2-oxoglutarate (similar to the first step of the pathway found in other eukaryotes), but continues with decarboxylation of the keto acid to produce an aldehyde that is then reduced to 3-methylbutanol [Ehrlich07]. Later work by Dickinson et al suggests that the product of L-leucine transamination, 4-methyl-2-oxopentanoate, is decarboxylated by a pyruvate decarboxylase-like enzyme encoded by the THI3 gene [PMID 9341119, 12499363]. Mutants lacking this enzyme were not able to grow in ethanol minimal medium with leucine as a sole nitrogen source [PMID 9341119]. The mutants were able to grow in glucose minimal medium with leucine as the sole nitrogen source, but produced very little 3-methylbutanol (since some 3-methylbutanol was still formed, the authors speculate that there is at least one other decarboxylase that is involved in the decarboxylation of 4-methyl-2-oxopentanoate and the formation of 3-methylbutanol [PMID 9341119].
